Target: ANO6
Organism: Homo sapiens
Identifier: Q4KMQ2
Protein name: Anoctamin-6

Regulation collected from pathway and interaction resources:
1. AR (Androgen receptor) regulates transcription of ANO6 [HTRIdb; PMID 20610535]

Intercellular roles and location: cell surface, intracellular, ion channel, plasma membrane, plasma membrane transmembrane, receptor, transmembrane, transporter